Organism: Homo sapiens

Subunits
General transcription factor 3C polypeptide 1 (GTF3C1, UniProt Q12789). Required for RNA polymerase III-mediated transcription. Component of TFIIIC that initiates transcription complex assembly on tRNA and is required for transcription of 5S rRNA and other stable nuclear and cytoplasmic RNAs. Binds to the box B promoter element.
General transcription factor 3C polypeptide 2 (GTF3C2, UniProt Q8WUA4). Required for RNA polymerase III-mediated transcription. Component of TFIIIC that initiates transcription complex assembly on tRNA and is required for transcription of 5S rRNA and other stable nuclear and cytoplasmic RNAs. May play a direct role in stabilizing interactions of TFIIIC2 with TFIIIC1.
General transcription factor 3C polypeptide 3 (GTF3C3, UniProt Q9Y5Q9). Involved in RNA polymerase III-mediated transcription. Integral, tightly associated component of the DNA-binding TFIIIC2 subcomplex that directly binds tRNA and virus-associated RNA promoters.
General transcription factor 3C polypeptide 4 (GTF3C4, UniProt Q9UKN8), EC 2.3.1.48. Essential for RNA polymerase III to make a number of small nuclear and cytoplasmic RNAs, including 5S RNA, tRNA, and adenovirus-associated (VA) RNA of both cellular and viral origin. Has histone acetyltransferase activity (HAT) with unique specificity for free and nucleosomal H3. May cooperate with GTF3C5 in facilitating the recruitment of TFIIIB and RNA polymerase through direct interactions with BRF1, POLR3C and POLR3F. May be localized close to the A box.
General transcription factor 3C polypeptide 5 (GTF3C5, UniProt Q9Y5Q8). Involved in RNA polymerase III-mediated transcription. Integral, tightly associated component of the DNA-binding TFIIIC2 subcomplex that directly binds tRNA and virus-associated RNA promoters.

Enzyme or complex: TFIIIC containing complex TFIIIC2